Pathway figure: Activation of the Keap1-Nrf2-ARE pathway by oxidants/electrophiles
Paper: The Dual Role of Nrf2 in Nonalcoholic Fatty Liver Disease: Regulation of Antioxidant Defenses and Hepatic Lipid Metabolism. Sílvia S. Chambel, et al. Biomed Res Int. 2015;2015:597134. PMC4450261, F1
Possible Homo sapiens genes, matched automatically to the figure's text: KEAP1, CUL3, MAF

Caption: Activation of the Keap1-Nrf2-ARE pathway by oxidants/electrophiles. Under homeostatic conditions, Nrf2 is mainly localized in the cytoplasm through an interaction with Keap1 and the actin cytoskeleton. Keap1 is a five-domain protein consisting of an N-terminal broad complex, Tramtrack and Bric-à-brac (BTB) domain, an intervening region with cysteine (Cys) residues, a C-terminal Kelch domain with double glycine repeats (DGR), and the C-terminal domain. Keap1 homodimerizes at the BTB domain, which is also a binding site for Cullin 3 (Cul3). The Keap1 homodimer binds to a single Nrf2 molecule through the ETGE and DLG motifs of Nrf2, each binding to a DGR domain in Keap1. According to the proposed hinge and latch model [], ETGE is a high-affinity motif (“hinge”) whereas DLG is a low-affinity one (“latch”). Keap1 functions as an adaptor protein in the Cul3-based E3 ligase complex, which results in the polyubiquitination (Ub) of the lysine residues situated between the DLG and ETGE motifs, and subsequent proteasomic degradation of Nrf2. Under stressed conditions, the modification of critical cysteine residues of Keap1 destabilizes its binding to the DLG motif of Nrf2, which blocks ubiquitination/proteasomal degradation and allows Nrf2 to escape Keap1 control and translocate into the nucleus. In the nucleus, Nrf2 heterodimerizes with small Maf proteins and promotes the expression of ARE-containing genes involved in cell stress response, drug metabolism, detoxification, and transport. Nrf2 may also be phosphorylated (P) by stress-activated kinases.
